DIM2BOA-beta-D-glucoside (cpd48398) in ModelSEED biochemistry

formula C16H21NO11, charge 0, mass 403.342; SMILES COc1ccc2c(c1OC)OC(O[C@@H]1O[C@H](CO)[C@@H](O)[C@H](O)[C@H]1O)C(=O)N2O; InChIKey CFUFRWCJGZYVHK-FJDPONSTSA-N

Synonyms: 2-(2,4-dihydroxy-7,8-dimethoxy-1,4-benzoxazin-3-one)-b-D-glucopyranose; DIM2BOA-Glc

MetaCyc CPD-22324

Formed in:
- S-Adenosyl-L-methionine + TRIMBOA-beta-D-glucoside <=> S-Adenosyl-homocysteine + H+ + DIM2BOA-beta-D-glucoside (rxn57278)
Consumed in:
- S-Adenosyl-L-methionine + DIM2BOA-beta-D-glucoside <=> S-Adenosyl-homocysteine + H+ + HDM2BOA-glucoside (rxn59000)